coagulation factor V
Class: enzyme
Family: Blood coagulation components
Genes: human F5; mouse F5; rat F5

Ligands:
1. Approved drug: drotrecogin alfa (inhibitor, inhibition, selective; human; Antithrombotic effect thought to occur via inhibition of factors Va and VIIIa; PMID 11463021, 11714212)